iCstr1197FB23 (BioModels MODEL2304270003): Aflatoxin biosynthesis
Organism: Corynebacterium striatum
1 reaction and 2 genes.

1. Acetyl-CoA carboxylase, EC 6.4.1.2
   Acetyl-CoA + ATP + Bicarbonate → ADP + H+ + Malonyl CoA + Phosphate  (default)
   Genes: I6J27_13050 or I6J27_13290